Aspartyl/asparaginyl beta-hydroxylase (gene ASPH, UniProt Q28056, BMDBP00568)

Organism: Bos taurus
Type: enzyme
EC: 1.14.11.16
General function: Posttranslational modification, protein turnover, chaperones
Specific function: Specifically hydroxylates an Asp or Asn residue in certain epidermal growth factor-like (EGF) domains of a number of proteins.

Associated metabolites:
L-Aspartic acid; Oxoglutaric acid; Succinic acid; Iron